# Dephosphorylated G2/mitotic-specific cyclin-1 (G2/mitotic-specific cyclin-1, CLB1, UniProt P24868)

Organism: Saccharomyces cerevisiae S288C

## Function
B-type cyclin involved in cell cycle progression; activates Cdc28p to promote the transition from G2 to M phase; accumulates during G2 and M, then targeted via a destruction box motif for ubiquitin-mediated degradation by the proteasome; CLB1 has a paralog, CLB2, that arose from the whole genome duplication. - Yeast Genome

## Regulation
M-phase inducer phosphatase activates (+) Dephosphorylated G2/mitotic-specific cyclin-1